Btaf1 (MGI:MGI:2147538)
GO-CAM causal activity model. Organism: Mus musculus.

Annotated activities:
- Btaf1 acts causally upstream of or within negative regulation of chromatin binding [sequence orthology: GO_REF:0000008]